MNXR102989: Phospholipase A2 (phosphatidate, n-C12:0) (periplasm)

Reaction: 1-dodecanoyl-sn-glycerol 3-phosphate (MNXM1103432) + 2 H(+) (MNXM1) + dodecanoate (MNXM402) = 1,2-didodecanoyl-sn-glycerol 3-phosphate (MNXM90509) + H2O (WATER)
Mass and charge balanced.
Compounds:
- 1-dodecanoyl-sn-glycerol 3-phosphate (MNXM1103432; chebi:72682), C15H29O7P, charge -2, SMILES CCCCCCCCCCCC(=O)OC[C@@H](O)COP(=O)([O-])[O-]
- H(+) (MNXM1; mnx:PROTON), H, charge 1, SMILES [H+]
- dodecanoate (MNXM402; chebi:18262), C12H23O2, charge -1, SMILES CCCCCCCCCCCC(=O)[O-]
- 1,2-didodecanoyl-sn-glycerol 3-phosphate (MNXM90509; biggM:pa120), C27H52O8P, charge -1, SMILES CCCCCCCCCCCC(=O)OCC(COP(=O)([O-])O)OC(=O)CCCCCCCCCCC
- H2O (WATER; mnx:WATER), H2O, charge 0, SMILES [H]O[H]
EC numbers: 3.1.1.4 (phospholipase A2)

The same reaction in each source database:
- BiGG PLIPA2A120pp (Phospholipase A2 (phosphatidate, n-C12:0) (periplasm)): 1-dodecanoyl-sn-glycerol 3-phosphate + Dodecanoate (n-C12:0) + H+ = H2O H2O + 1,2-didodecanoyl-sn-glycerol 3-phosphate
- ModelSEED rxn09144 (Phospholipase A2 (phosphatidate, n-C12:0) (periplasm); PLIPA2A120pp; Phospholipase A2 (phosphatidate, n-C12:0)): H2O + 1,2-didodecanoyl-sn-glycerol 3-phosphate = 2 H+ + ddca + 1-dodecanoyl-sn-glycerol 3-phosphate
